MNXR142657: R group artificial flux

Reaction: 16 FADH2 [side 1] + 8 (9Z,12Z)-octadecadienoyl-CoA [side 2] = 16 FAD [side 1] + 9 R group 4 Coenzyme A homo sapiens [side 2]
Not balanced or not checked. Transport between compartments.
Compounds:
- FADH2 (MNXM1105762; chebi:58307), C27H33N9O15P2, charge -2, SMILES CC1=CC2=C(C=C1C)N(C[C@H](O)[C@H](O)[C@H](O)COP(=O)([O-])OP(=O)([O-])OC[C@H]1O[C@@H](N3C=NC4=C3N=CN=C4N)[C@H](O)[C@@H]1O)C1=C(N2)C(=O)NC(=O)N1
- (9Z,12Z)-octadecadienoyl-CoA (MNXM735506; chebi:57383), C39H62N7O17P3S, charge -4, SMILES CCCCC/C=C\C/C=C\CCCCCCCC(=O)SCCNC(=O)CCNC(=O)[C@H](O)C(C)(C)COP(=O)([O-])OP(=O)([O-])OC[C@H]1O[C@@H](N2C=NC3=C2N=CN=C3N)[C@H](O)[C@@H]1OP(=O)([O-])[O-]
- FAD (MNXM1364149; chebi:57692), C27H33N9O15P2, charge 0, SMILES CC1=CC2=C(C=C1C)N(C[C@H](O)[C@H](O)[C@H](O)COP(=O)(O)OP(=O)(O)OC[C@H]1O[C@@H](N3C=NC4=C3N=CN=C4N)[C@H](O)[C@@H]1O)C1=NC(=O)NC(=O)C1=N2
- R group 4 Coenzyme A homo sapiens (MNXM4799; biggM:R4coa_hs)

The same reaction in each source database:
- BiGG ARTFR44 (R group artificial flux): 2 Flavin adenine dinucleotide oxidized [mitochondrion] + 1.125 R group 4 Coenzyme A homo sapiens [cytosol] = 2 Flavin adenine dinucleotide reduced [mitochondrion] + Linoelaidyl coenzyme A [cytosol]
